MNXR170021: reaction in the MetaNetX namespace

Reaction: reduced [NADPH--hemoprotein reductase] (MNXM1090405) + testosterone (MNXM1363892) + O2 (MNXM735438) = oxidized [NADPH--hemoprotein reductase] (MNXM1090406) + 1beta-hydroxytestosterone (MNXM165557) + H2O (WATER)
Not balanced or not checked.
Compounds:
- reduced [NADPH--hemoprotein reductase] (MNXM1090405; rheaG:11964)
- testosterone (MNXM1363892; chebi:17347), C19H28O2, charge 0, SMILES C[C@]12CC[C@H]3[C@@H](CCC4=CC(=O)CC[C@@]43C)[C@@H]1CC[C@@H]2O
- O2 (MNXM735438; chebi:15379), O2, charge 0, SMILES O=O
- oxidized [NADPH--hemoprotein reductase] (MNXM1090406; rheaG:11965)
- 1beta-hydroxytestosterone (MNXM165557; chebi:137076), C19H28O3, charge 0, SMILES C[C@]12CC[C@H]3[C@@H](CCC4=CC(=O)C[C@@H](O)[C@@]43C)[C@@H]1CC[C@@H]2O
- H2O (WATER; mnx:WATER), H2O, charge 0, SMILES [H]O[H]

The same reaction in each source database:
- Rhea 53260: testosterone + reduced [NADPH--hemoprotein reductase] + O2 = 1beta-hydroxytestosterone + oxidized [NADPH--hemoprotein reductase] + H2O + H(+)
